Candidate Homo sapiens genes, from OCR of the figure and alias matching: IGLL1, FAM3B

Caption: Specific intracellular carbon fluxes (μmol g DW−1 h−1) during xylose consumption in anaerobic batch experiments. Fluxes for TMB3001c (upper values) and TMB3001c-p4PTA/p5EHADH2 (middle values) were estimated from the experimental data shown in Fig. . Average values of duplicate experiments with deviations within 10% are given. The lower values (italics) represent the flux distribution that is required for maximum theoretical ethanol production from the xylose uptake rate of TMB3001c.
Paper: Metabolic Engineering of a Phosphoketolase Pathway for Pentose Catabolism in Saccharomyces cerevisiae. Marco Sonderegger, et al. Appl Environ Microbiol. 2004 May;70(5):2892-2897. PMC404438, FIG. 3
Pathway figure: Specific intracellular carbon fluxes (μmol g DW−1 h−1) during xylose consumption in anaerobic batch experiments
